# C1y-C8x:O2x-*:C1y+C2y-C8x+C8y; C1y-C8x:O2x-*:C1y+C2y-C8x+C8y
KEGG reaction class RC01753 (atom-type changes at the reaction centre, the different atoms and the matched atoms)

## Substrate-product pairs
- 4-Bromophenol / 4-Bromophenol-2,3-epoxide

## Reactions
- 4-Bromophenol + NADPH + Oxygen + H+ <=> 4-Bromophenol-2,3-epoxide + NADP+ + H2O (R07075)

## Pathways
- Metabolism of xenobiotics by cytochrome P450 (rn00980)

## Orthologs
- cytochrome P450 family 2 subfamily E1 [EC:1.14.14.-] (K07415)
